KRINKE_UPON-SA-TREATMENT_DN
Arabidopsis thaliana, PlantGSEA

Repressed expressed genes upon SA treatment. (TableS 1 PubmedID:17496105)

Collection: Literature

Genes (315):
ABCI7, ABIL3, ACT7, AGAL2, AGP15, AGP31, AGP41, AGP9, AIR9, ANT, ARA12, AT1G03820, AT1G04430, AT1G04680, AT1G05710, AT1G11280, AT1G14770, AT1G16520, AT1G17360, AT1G19835, AT1G26850, AT1G28390, AT1G28400, AT1G29950, AT1G29980,
AT1G30690, AT1G31660, AT1G32860, AT1G35550, AT1G43580, AT1G47670, AT1G49870, AT1G52470, AT1G53380, AT1G55360, AT1G62330, AT1G62790, AT1G64760, AT1G65240, AT1G66430, AT1G67050, AT1G69580, AT1G70280, AT1G70640, AT1G71840, AT1G74010, AT1G75800, AT1G78060, AT1G78530, AT1G80530,
AT2G01610, AT2G01630, AT2G01820, AT2G05790, AT2G05920, AT2G16660, AT2G19780, AT2G28510, AT2G28790, AT2G30780, AT2G33400, AT2G34080, AT2G34300, AT2G34510, AT2G36570, AT2G39420, AT2G40480, AT2G41480, AT2G41820, AT2G41830, AT2G42320, AT2G44500, AT2G44830, AT2G46890, AT3G04840,
AT3G05910, AT3G06450, AT3G06770, AT3G06890, AT3G07460, AT3G07540, AT3G08030, AT3G08943, AT3G09540, AT3G09950, AT3G10440, AT3G13230, AT3G13510, AT3G14240, AT3G15720, AT3G17120, AT3G19370, AT3G24480, AT3G25130, AT3G27400, AT3G27970, AT3G28420, AT3G49220, AT3G51280, AT3G51670,
AT3G51720, AT3G51950, AT3G52500, AT3G54040, AT3G59890, AT3G61310, AT3G61820, AT4G01730, AT4G03100, AT4G03620, AT4G11450, AT4G12530, AT4G18030, AT4G20880, AT4G22740, AT4G24780, AT4G24830, AT4G27720, AT4G27840, AT4G30800, AT4G32800, AT4G33625, AT4G34950, AT4G36010, AT4G38050,
AT4G38660, AT4G39170, AT5G01710, AT5G02870, AT5G04160, AT5G05180, AT5G05790, AT5G05830, AT5G05840, AT5G10830, AT5G11090, AT5G21105, AT5G22440, AT5G22660, AT5G24010, AT5G24600, AT5G24820, AT5G25100, AT5G27560, AT5G33300, AT5G37010, AT5G40150, AT5G42720, AT5G43420, AT5G46710,
AT5G50420, AT5G52390, AT5G53830, AT5G55680, AT5G57100, AT5G57130, AT5G59970, AT5G60390, AT5G64110, AT5G64170, AT5G64680, ATMPK13, AUF1, AUX1, BAM2, BAS1, BGLU44, BG_PPAP, BHLH32, BME3, BRXL4, BUB3.1, BUBR1, CEL3, CESA2,
CESA5, COB, CPN60B, Cpn60beta2, CRF10, CRN, CSLA02, CSLC04, CSP41A, CYCB1;4, CYCP1;1, DELTA-TIP, DRP5A, EB1a, EB1C, EHD2, ELIP1, EMB1075, emb1473, EMB3012, ENODL17, EXL3, EXL5, EXLA2, EXLA3,
EXO, EXPA10, EXPA6, EXPB3, FIB2, FLA2, FLA8, GAE1, GALS1, GALS2, GAMMA-H2AX, GER1, GH9B1, GH9B8, GH9C2, GSTU5, GUN1, HAT2, HB5, HCA2, HD2B, HHP3, HOG1, Hsp70-2, HSP81-2,
HSP81-3, ICR1, IMPA-6, iPGAM1, IQD6, IQD7, KASI, LAX2, LPP2, LYM1, MAP65-1, MAP65-2, MEE25, MOS6, MS2, MSR2, MUR4, NAC084, NAP57, NAT7, NDL2, NIK1, NPC6, NPSN11, OCT1,
OPT6, PARVUS, PDCB4, PHI-1, PIN7, PIP2;5, PIP3, PME2, PME3, PRF4, PRXR1, PS2, PUM4, RABA1c, RABA5b, RABA6a, RACK1C_AT, RGP2, RPL3B, RPS6, RR14, SAHH2, SCPL45, SERAT1;1, SETH6,
SFC, SHV3, sks3, sks4, sks5, SKS6, sks9, SKU5, SLAH3, SLP2, SLP3, SPA3, SS1, SVL1, SYP111, TBL22, TBL36, TBL39, TCH2, TCP10, TMKL1, TMT2, TRM27, TTL3, TUA4,
TUB6, TUB7, TUB8, TUB9, UDG4, UMAMIT41, VAMP713, WAT1, XPL1, XT1, XTH16, XTH19, XTH20, XTH32, XYL1
